A KEGG ortholog group

## Functional classification
- KEGG Orthology (KO) > Brite Hierarchies > Protein families: signaling and cellular processes > Secretion system
- Secretion system > Type IV secretion system > Pertussis toxin exporter

Name of this ortholog: type IV secretion system protein PtlE
KEGG ortholog K12081
Symbol: ptlE

## Cross-references
- COG: COG3736
- TC: 3.A.7.3.1

## References
- Verma A and Burns DL. Requirements for assembly of PtlH with the pertussis toxin transporter apparatus of Bordetella pertussis. Infect Immun 75:2297-306 (2007) doi:10.1128/IAI.00008-07
- Burns DL et al. Analysis of subassemblies of pertussis toxin subunits in vivo and their interaction with the ptl transport apparatus. Infect Immun 72:5365-72 (2004) doi:10.1128/IAI.72.9.5365-5372.2004
